Curated chemical-gene interactions, Comparative Toxicogenomics Database
Organism: Homo sapiens

The compound results in increased expression of protein:
- BECN1, SQSTM1 (PMID 25668154)
- F2RL1 (PMID 32757783)
- RHOA (PMID 30910523)

The compound results in increased expression of mRNA:
- HMOX1, NFE2L2, NQO1 (PMID 29214717)
- F2RL1 (PMID 32757783)

The compound results in increased activity of protein:
- CASP3 (PMID 25668154)
- MMP2 (PMID 30910523)

The compound results in increased phosphorylation of protein:
- JUN (PMID 25668154)
- MTOR (PMID 30910523)

The compound binds to protein:
- ALB (PMID 11334365)

The compound results in increased cleavage of protein:
- CASP8 (PMID 25668154)

The compound results in decreased expression of protein:
- F11R (PMID 16954166)

Interactions in context:
- SQSTM1 mutant form inhibits the reaction [the compound results in increased cleavage of CASP8 protein] (PMID 25668154)
- the compound inhibits the reaction [IL1B protein results in increased expression of CX3CL1 protein] (PMID 16954166)
- CYP1A2 protein results in increased metabolism of the compound (PMID 16174805)
- CYP2D6 protein results in increased metabolism of the compound (PMID 16174805)
- CYP2E1 protein results in increased metabolism of the compound (PMID 16174805)
- Trypsin Inhibitors inhibits the reaction [the compound results in increased expression of F2RL1 mRNA] (PMID 32757783)
- Trypsin Inhibitors inhibits the reaction [the compound results in increased expression of F2RL1 protein] (PMID 32757783)
- the compound inhibits the reaction [IL1B protein results in increased expression of ICAM1 mRNA] (PMID 12427124)
- the compound inhibits the reaction [IL1B protein results in increased expression of ICAM1 protein] (PMID 12427124)
- the compound inhibits the reaction [TNF protein results in increased expression of ICAM1 mRNA] (PMID 12427124)
- the compound inhibits the reaction [TNF protein results in increased expression of ICAM1 protein] (PMID 12427124)
- the compound inhibits the reaction [IL1B protein results in increased expression of VCAM1 mRNA] (PMID 12427124)
- the compound inhibits the reaction [IL1B protein results in increased expression of VCAM1 protein] (PMID 12427124)
- the compound results in increased expression of and results in increased activity of MMP9 protein (PMID 30910523)
- Everolimus inhibits the reaction [the compound results in increased expression of MMP9 protein] (PMID 30910523)
- Y 27632 inhibits the reaction [the compound results in increased expression of MMP9 protein] (PMID 30910523)
- [Everolimus co-treated with Y 27632] inhibits the reaction [the compound results in increased phosphorylation of MTOR protein] (PMID 30910523)
- Everolimus inhibits the reaction [the compound results in increased phosphorylation of MTOR protein] (PMID 30910523)
- Y 27632 inhibits the reaction [the compound results in increased phosphorylation of MTOR protein] (PMID 30910523)
- [Everolimus co-treated with Y 27632] inhibits the reaction [the compound results in increased expression of RHOA protein] (PMID 30910523)
- Y 27632 inhibits the reaction [the compound results in increased expression of RHOA protein] (PMID 30910523)
- the compound inhibits the reaction [TNF protein results in increased expression of VCAM1 mRNA] (PMID 12427124)
- the compound inhibits the reaction [TNF protein results in increased expression of VCAM1 protein] (PMID 12427124)
- Acetaminophen inhibits the reaction [UGT1A6 protein results in increased glucuronidation of the compound] (PMID 32421801)
- amentoflavone inhibits the reaction [UGT1A6 protein results in increased glucuronidation of the compound] (PMID 32421801)
- UGT1A6 protein results in increased glucuronidation of the compound (PMID 32421801)
- the compound inhibits the reaction [[UGT1A9 protein results in increased glucuronidation of Mycophenolic Acid] which results in increased abundance of mycophenolic acid glucuronide] (PMID 31742356)
- [the compound inhibits the reaction [[UGT1A9 protein results in increased glucuronidation of Mycophenolic Acid] which results in increased abundance of mycophenolic acid glucuronide]] which results in increased abundance of Mycophenolic Acid (PMID 31742356)
- Niflumic Acid inhibits the reaction [UGT1A9 protein results in increased glucuronidation of the compound] (PMID 32421801)
- UGT1A9 protein results in increased glucuronidation of the compound (PMID 32421801)

Effects on cell and tissue processes:
- the compound results in increased apoptotic process, in Kidney Tubules, Proximal, Cell Line (PMID 25668154)
- SQSTM1 mutant form inhibits the reaction [the compound results in increased apoptotic process], in Kidney Tubules, Proximal, Cell Line (PMID 25668154)
- the compound results in increased autophagy, in Kidney Tubules, Proximal, Cell Line (PMID 25668154)
- the compound results in decreased cell population proliferation, in Kidney Tubules, Proximal, Cell Line (PMID 25668154)
- SQSTM1 mutant form inhibits the reaction [the compound results in decreased cell population proliferation], in Kidney Tubules, Proximal, Cell Line (PMID 25668154)
- the compound results in decreased cellular metabolic process, in Urinary Bladder, Cell Line, Tumor (PMID 30910523)
- [bisphenol F affects metabolic process] which affects the abundance of the compound, in Colon (PMID 34774955)
- the compound results in increased negative regulation of cell population proliferation, in Kidney Tubules, Proximal, Epithelial Cells, Cell Line (PMID 29214717)
- the compound results in increased peptidase activity, in Epidermis, Keratinocytes, Cells, Cultured (PMID 32757783)
- the compound results in increased positive regulation of apoptotic process, in Kidney Tubules, Proximal, Epithelial Cells, Cell Line (PMID 29214717)
- the compound results in increased positive regulation of cytosolic calcium ion concentration, in Kidney Tubules, Proximal, Epithelial Cells, Cell Line (PMID 29214717)
- the compound results in increased positive regulation of mitochondrial depolarization, in Kidney Tubules, Proximal, Epithelial Cells, Cell Line (PMID 29214717)
- the compound results in increased positive regulation of superoxide anion generation, in Kidney Tubules, Proximal, Epithelial Cells, Cell Line (PMID 29214717)
- the compound results in increased wound healing, spreading of cells, in Urinary Bladder, Cell Line, Tumor (PMID 30910523)
- [Everolimus co-treated with Y 27632] inhibits the reaction [the compound results in increased wound healing, spreading of cells], in Urinary Bladder, Cell Line, Tumor (PMID 30910523)
- Everolimus inhibits the reaction [the compound results in increased wound healing, spreading of cells], in Urinary Bladder, Cell Line, Tumor (PMID 30910523)
- Y 27632 inhibits the reaction [the compound results in increased wound healing, spreading of cells], in Urinary Bladder, Cell Line, Tumor (PMID 30910523)

Compound: 4-cresol (MeSH C032538)
